Glycerophospholipid metabolism in Burkholderia multivorans (strain ATCC 17616 / 249)

Class: Membrane lipid metabolism

Member: Glycerol-3-phosphate dehydrogenase [NAD(P)+], gene gpsA (Bmul_0450), UniProt A9AEK1, EC 1.1.1.94
  dihydroxyacetone phosphate + NADH + H(+) => sn-glycerol 3-phosphate + NAD(+) [RHEA:11092]
  dihydroxyacetone phosphate + NADPH + H(+) => sn-glycerol 3-phosphate + NADP(+) [RHEA:11096]
  Location: Cytoplasm
  Function: Catalyzes the reduction of the glycolytic intermediate dihydroxyacetone phosphate (DHAP) to sn-glycerol 3-phosphate (G3P), the key precursor for phospholipid synthesis.
  Evidence for the pathway: by sequence model
